Aminoacyl-tRNA biosynthesis in Natronomonas pharaonis
Subsystem of OptFlux repository model iOG654, a genome-scale metabolic model of Natronomonas pharaonis. It holds 19 reactions.
The model file names no subsystems; reactions are grouped by the subsystem or pathway that their identifiers have in BiGG, VMH, KEGG or MetaCyc, so a group may be only a fragment of its pathway.

1. 6.1.1.1
   ATP + L-Tyrosine + tRNA(Tyr) -> AMP + Pyrophosphate + L-Tyrosyl-tRNA(Tyr) + H+  (intracellular)

2. L-Alanine:tRNA(Ala) ligase (AMP-forming)
   ATP + L-Alanine + tRNA(Ala) -> AMP + Pyrophosphate + L-Alanyl-tRNA + H+  (intracellular)

3. 6.1.1.9
   ATP + L-Valine + tRNA(Val) -> AMP + Pyrophosphate + L-Valyl-tRNA(Val) + H+  (intracellular)

4. 6.1.1.15
   ATP + L-Proline + tRNA(Pro) -> AMP + Pyrophosphate + L-Prolyl-tRNA(Pro) + H+  (intracellular)

5. L-Serine:tRNA(Ser) ligase (AMP-forming)
   ATP + L-Serine + tRNA(Ser) -> AMP + Pyrophosphate + L-Seryl-tRNA(Ser) + H+  (intracellular)

6. L-Threonine:tRNA(Thr) ligase (AMP-forming)
   ATP + L-Threonine + tRNA(Thr) -> AMP + Pyrophosphate + L-Threonyl-tRNA(Thr) + H+  (intracellular)

7. 6.1.1.2
   ATP + L-Tryptophan + tRNA(Trp) -> AMP + Pyrophosphate + L-Tryptophanyl-tRNA(Trp) + H+  (intracellular)

8. 6.1.1.20
   ATP + L-Phenylalanine + tRNA(Phe) -> AMP + Pyrophosphate + L-Phenylalanyl-tRNA(Phe) + H+  (intracellular)

9. L-Methionine:tRNAMet ligase (AMP-forming)
   ATP + L-Methionine + tRNA(Met) -> AMP + Pyrophosphate + L-Methionyl-tRNA + H+  (intracellular)

10. 6.1.1.6
   ATP + L-Lysine + tRNA(Lys) -> AMP + Pyrophosphate + L-Lysyl-tRNA + H+  (intracellular)

11. 6.1.1.21
   ATP + L-Histidine + tRNA(His) -> AMP + Pyrophosphate + L-Histidyl-tRNA(His) + H+  (intracellular)

12. Glycine:tRNA(Gly) ligase (AMP-forming)
   ATP + Glycine + tRNA(Gly) -> AMP + Pyrophosphate + Glycyl-tRNA(Gly) + H+  (intracellular)

13. 6.1.1.4
   ATP + L-Leucine + tRNA(Leu) -> AMP + Pyrophosphate + L-Leucyl-tRNA + H+  (intracellular)

14. 6.1.1.5
   ATP + L-Isoleucine + tRNA(Ile) -> AMP + Pyrophosphate + L-Isoleucyl-tRNA(Ile) + H+  (intracellular)

15. L-Cysteine:tRNA(Cys) ligase (AMP-forming)
   ATP + L-Cysteine + tRNA(Cys) -> AMP + Pyrophosphate + L-Cysteinyl-tRNA(Cys) + H+  (intracellular)

16. L-Glutamate:tRNA(Gln) ligase (AMP-forming)
   ATP + L-Glutamate + tRNA(Gln) -> AMP + Pyrophosphate + L-Glutamyl-tRNA(Gln) + H+  (intracellular)

17. L-Aspartate:tRNAAsp ligase (AMP-forming)
   ATP + L-Aspartate + tRNA(Asn) -> AMP + Pyrophosphate + L-Aspartyl-tRNA(Asn) + H+  (intracellular)

18. 6.1.1.19
   ATP + L-Arginine + tRNA(Arg) -> AMP + Pyrophosphate + L-Arginyl-tRNA(Arg) + H+  (intracellular)

19. L-Aspartate:tRNA(Asp) ligase (AMP-forming)
   tRNA(Asp) + L-Aspartate + ATP -> L-Aspartyl-tRNA(Asp) + Pyrophosphate + AMP + H+  (intracellular)